Text mining of the figure suggests these Homo sapiens genes: FZD5, LRP6, VPS29, KLHL12, PORCN, RHOA, RAC1, CTNNB1, KDM6B, ARID1B, IRF2BP2, DAZAP2

Caption: E. chaffeensis mediated activation of Wnt signaling pathway and function. TRP proteins interacts with unknown Wnt receptors and activating both canonical and noncanonical Wnt signaling through activation of Dvl. (1) Activation of the Wnt/PCP pathway and the Wnt/ Ca2+pathway causes translocation of transcription factor NFAT to the nucleus and results in target gene expression. TRP induced activation of noncanonical Wnt pathway activation triggers phagocytosis and helps in bacterial internalization. After internalization, E. chaffeensis induces expression of the receptor Fzd5 and possibly the ligand Wnt5a. Interaction of Wnt5a with Wnt receptor Fzd5 causes increased Ca2+ release and NFAT translocation to nucleus. This signaling plays a major role in ehrlichial survival. (2) Both ehrlichial TRPs and Wnt5a can interact with the unknown receptor and LRP6 co-receptor and activate canonical Wnt signaling pathway. Activation of canonical Wnt signaling results in dephosphorylation and translocation of β-catenin into the nucleus within 1 h p.i. Unphosphorylated β-catenin associates with TCF/LEF family of transcription factors and causes induction of Wnt target genes. Activation of these genes are essential for ehrlichial survival. TRPs interact with important components and regulators of Wnt pathway (shown in purple) and thus regulate Wnt signaling.
Paper: Hacker within! Ehrlichia chaffeensis Effector Driven Phagocyte Reprogramming Strategy. Taslima T. Lina, et al. Front Cell Infect Microbiol. 2016;6:58. PMC4885862, Figure 3
Pathway figure: Hacker within! Ehrlichia chaffeensis Effector Driven Phagocyte Reprogramming Strategy
